flagellar motor switch protein FliM
KEGG ortholog K02416
Symbol: fliM

## Pathways
Bacterial chemotaxis (map02030)
Flagellar assembly (map02040)

## Functional classification
KEGG Orthology (KO) > Brite Hierarchies > Protein families: signaling and cellular processes > Bacterial motility proteins
Bacterial motility proteins > Flagellar system > Flagellar assembly proteins > C ring

## Genes in model organisms
Escherichia coli K-12 MG1655: fliM
Bacillus subtilis subsp. subtilis 168: fliM
Pseudomonas aeruginosa PAO1: fliM

## Cross-references
COG: COG1868

## References
Kihara M et al. Flagellar switch of Salmonella typhimurium: gene sequences and deduced protein sequences. J Bacteriol 171:3247-57 (1989) PMID:2656645
